Organism: Homo sapiens
Location: Cell membrane; Multi-pass membrane protein
General function: Involved in G-protein coupled receptor protein signaling pathway
Specific function: This is a receptor for the tachykinin neuropeptide substance P. It is probably associated with G proteins that activate a phosphatidylinositol-calcium second messenger system. The rank order of affinity of this receptor to tachykinins is:substance P > substance K > neuromedin-K
Domains: 7tm_1 (PF00001)

## Associated metabolites
Calcium; Substance P; Aprepitant (PMID 11752352, 12590540, 17643344, 12784346, 12227806, 15121485); Vapreotide (PMID 7556407, 11752352); Fosaprepitant (PMID 12784346, 12227806, 15121485, 11752352)

## Gene Ontology
Component: plasma membrane; membrane part; intrinsic to membrane; integral to membrane; membrane; cell part
Function: receptor activity; peptide receptor activity; peptide receptor activity, g-protein coupled; signal transducer activity; molecular transducer activity; neuropeptide receptor activity; tachykinin receptor activity
Process: signaling; g-protein coupled receptor protein signaling pathway; cell surface receptor linked signaling pathway; signaling pathway

## References
PMID 14702039, PMID 15489334, PMID 1718267, PMID 1659396, PMID 1657150, PMID 1312928, PMID 1310144, PMID 11864635, PMID 8384323, PMID 15452552

Protein: Substance-P receptor (gene TACR1, UniProt P25103, HMDBP07842, locus 2p12); also called NK-1 receptor, NK-1R, SPR, Tachykinin receptor 1